Possible Homo sapiens genes, matched automatically to the figure's text: RPS6KA4, BCL2, ATF2, CREB5, CREB3, CREB3L3, ATF1, CREB1, CREM, CREB3L2, CREB3L1, CREB3L4

Caption: Proposed molecular model of the role of sulforaphene in the esophageal cancer cell. Sulforaphene inhibited the MSK2, and CREB, to restrain the expression of the apoptosis protein Bcl-2, thereby facilitating the apoptosis of esophageal cancer cells and inhibiting cancer development
Paper: Sulforaphene induces apoptosis and inhibits the invasion of esophageal cancer cells through MSK2/CREB/Bcl-2 and cadherin pathway in vivo and in vitro. Chengjuan Zhang, et al. Cancer Cell Int. 2019;19:342. PMC6921404, F5
Pathway figure: Proposed molecular model of the role of sulforaphene in the esophageal cancer cell
